Bile acid biosynthesis in Rattus norvegicus (Rat)

Class: Lipid metabolism

Member: Alpha-methylacyl-CoA racemase, gene Amacr, UniProt P70473, EC 5.1.99.4
  a (2S)-2-methylacyl-CoA <=> a (2R)-2-methylacyl-CoA [RHEA:12657] PMID:8020470, PMID:9106621
  (25R)-3alpha,7alpha,12alpha-trihydroxy-5beta-cholestan-26-oyl-CoA <=> (25S)-3alpha,7alpha,12alpha-trihydroxy-5beta-cholestan-26-oyl-CoA [RHEA:40455] PMID:8020470
  (2R,6)-dimethylheptanoyl-CoA => (2S,6)-dimethylheptanoyl-CoA [RHEA:46732]
  (2R)-pristanoyl-CoA => (2S)-pristanoyl-CoA [RHEA:40447] PMID:8020470
  Location: Peroxisome. Mitochondrion
Member: Sterol 26-hydroxylase, mitochondrial, gene Cyp27a1, UniProt P17178, EC 1.14.15.15
  5beta-cholestane-3alpha,7alpha,12alpha-triol + 6 reduced [adrenodoxin] + 3 O2 + 5 H(+) => (25R)-3alpha,7alpha,12alpha-trihydroxy-5beta-cholestan-26-oate + 6 oxidized [adrenodoxin] + 4 H2O [RHEA:34631]
  cholestanol + 2 reduced [adrenodoxin] + O2 + 2 H(+) => (25R)-26-hydroxycholestanol + 2 oxidized [adrenodoxin] + H2O [RHEA:53812]
  (25R)-3beta-hydroxycholest-5-en-7-one-26-al + 2 reduced [adrenodoxin] + O2 + H(+) => (25R)-3beta-hydroxycholest-5-en-7-one-26-oate + 2 oxidized [adrenodoxin] + H2O [RHEA:47380]
  (25R)-3beta,26-dihydroxycholest-5-en-7-one + 2 reduced [adrenodoxin] + O2 + 2 H(+) => (25R)-3beta-hydroxycholest-5-en-7-one-26-al + 2 oxidized [adrenodoxin] + 2 H2O [RHEA:47376]
  7-oxocholesterol + 2 reduced [adrenodoxin] + O2 + 2 H(+) => (25R)-3beta,26-dihydroxycholest-5-en-7-one + 2 oxidized [adrenodoxin] + H2O [RHEA:47344]
  calciol + 2 reduced [adrenodoxin] + O2 + 2 H(+) => calcidiol + 2 oxidized [adrenodoxin] + H2O [RHEA:46588] PMID:2175615
  (25R)-5beta-cholestane-3alpha,7alpha,12alpha,26-tetrol + 2 reduced [adrenodoxin] + O2 + 2 H(+) => (25R)-3alpha,7alpha,12alpha-trihydroxy-5beta-cholestan-26-al + 2 oxidized [adrenodoxin] + 2 H2O [RHEA:40231]
  2 reduced [adrenodoxin] + cholesterol + O2 + 2 H(+) => (25R)-cholest-5-ene-3beta,26-diol + 2 oxidized [adrenodoxin] + H2O [RHEA:46400] PMID:2175615
  (25R)-3beta,4beta-dihydroxycholest-5-en-26-al + 2 reduced [adrenodoxin] + O2 + H(+) => (25R)-3beta,4beta-dihydroxycholest-5-en-26-oate + 2 oxidized [adrenodoxin] + H2O [RHEA:46436]
  (25R)-4beta,26-dihydroxycholesterol + 2 reduced [adrenodoxin] + O2 + 2 H(+) => (25R)-3beta,4beta-dihydroxycholest-5-en-26-al + 2 oxidized [adrenodoxin] + 2 H2O [RHEA:46432]
  4beta-hydroxycholesterol + 2 reduced [adrenodoxin] + O2 + 2 H(+) => (25R)-4beta,26-dihydroxycholesterol + 2 oxidized [adrenodoxin] + H2O [RHEA:46428]
  (25R)-3beta-hydroxy-5-cholesten-26-al + 2 reduced [adrenodoxin] + O2 + H(+) => (25R)-3beta-hydroxy-5-cholestenoate + 2 oxidized [adrenodoxin] + H2O [RHEA:45236]
  (25R)-cholest-5-ene-3beta,26-diol + 2 reduced [adrenodoxin] + O2 + 2 H(+) => (25R)-3beta-hydroxy-5-cholesten-26-al + 2 oxidized [adrenodoxin] + 2 H2O [RHEA:46092]
  (25R)-3alpha,7alpha,12alpha-trihydroxy-5beta-cholestan-26-al + 2 reduced [adrenodoxin] + O2 + H(+) => (25R)-3alpha,7alpha,12alpha-trihydroxy-5beta-cholestan-26-oate + 2 oxidized [adrenodoxin] + H2O [RHEA:34627]
  5beta-cholestane-3alpha,7alpha,12alpha-triol + 2 reduced [adrenodoxin] + O2 + 2 H(+) => (25R)-5beta-cholestane-3alpha,7alpha,12alpha,26-tetrol + 2 oxidized [adrenodoxin] + H2O [RHEA:14373]
  Cofactors: heme
  Location: Mitochondrion inner membrane; Peripheral membrane protein
  Evidence for the pathway: by similarity
Member: Cytochrome P450 7A1, gene Cyp7a1, UniProt P18125, EC 1.14.14.26, 1.14.14.23
  cholesterol + reduced [NADPH--hemoprotein reductase] + O2 => 7alpha-hydroxycholesterol + oxidized [NADPH--hemoprotein reductase] + H2O + H(+) [RHEA:21812] PMID:1694852, PMID:2335522
  4beta-hydroxycholesterol + reduced [NADPH--hemoprotein reductase] + O2 => 4beta,7alpha-dihydroxycholesterol + oxidized [NADPH--hemoprotein reductase] + H2O + H(+) [RHEA:46120]
  lathosterol + reduced [NADPH--hemoprotein reductase] + O2 => 7alpha,8alpha-epoxy-5alpha-cholestan-3beta-ol + oxidized [NADPH--hemoprotein reductase] + H2O + H(+) [RHEA:53256]
  lathosterol + reduced [NADPH--hemoprotein reductase] + O2 => 5alpha-cholestan-7-oxo-3beta-ol + oxidized [NADPH--hemoprotein reductase] + H2O + H(+) [RHEA:53252]
  7-dehydrocholesterol + reduced [NADPH--hemoprotein reductase] + O2 => 7-oxocholesterol + oxidized [NADPH--hemoprotein reductase] + H2O + H(+) [RHEA:53248]
  (24S)-hydroxycholesterol + reduced [NADPH--hemoprotein reductase] + O2 => (24S)-7alpha-dihydroxycholesterol + oxidized [NADPH--hemoprotein reductase] + H2O + H(+) [RHEA:46124]
  (24R)-hydroxycholesterol + reduced [NADPH--hemoprotein reductase] + O2 => (24R)-7alpha-dihydroxycholesterol + oxidized [NADPH--hemoprotein reductase] + H2O + H(+) [RHEA:16093]
  Cofactors: heme
  Location: Endoplasmic reticulum membrane; Single-pass membrane protein. Microsome membrane; Single-pass membrane protein
  Evidence for the pathway: curator inference (PMID:1694852, PMID:2335522)
Member: 25-hydroxycholesterol 7-alpha-hydroxylase, gene Cyp7b1, UniProt Q63688, EC 1.14.14.29
  25-hydroxycholesterol + reduced [NADPH--hemoprotein reductase] + O2 = 7alpha,25-dihydroxycholesterol + oxidized [NADPH--hemoprotein reductase] + H2O + H(+) [RHEA:24308] PMID:12759897
  (25R)-cholest-5-ene-3beta,26-diol + reduced [NADPH--hemoprotein reductase] + O2 = (25R)-cholest-5-en-3beta,7alpha,26-triol + oxidized [NADPH--hemoprotein reductase] + H2O + H(+) [RHEA:19041] PMID:12759897
  Cofactors: heme
  Location: Endoplasmic reticulum membrane; Peripheral membrane protein. Microsome membrane; Peripheral membrane protein
  Function: Oxysterol 7alpha-hydroxylase that mediates formation of 7-alpha,25-dihydroxycholesterol (7-alpha,25-OHC) from 25-hydroxycholesterol. Plays a key role in cell positioning and movement in lymphoid tissues: 7-alpha,25-dihydroxycholesterol (7-alpha,25-OHC) acts as a ligand for the G protein-coupled receptor GPR183/EBI2, a chemotactic receptor for a number of lymphoid cells.
Member: 3-hydroxyacyl-CoA dehydrogenase type-2, gene Hsd17b10, UniProt O70351, EC 1.1.1.35, 1.1.1.62, 1.1.1.239, 1.1.1.178, 1.1.1.53, 1.1.1.159
  a (3S)-3-hydroxyacyl-CoA + NAD(+) <=> a 3-oxoacyl-CoA + NADH + H(+) [RHEA:22432]
  (2S,3S)-3-hydroxy-2-methylbutanoyl-CoA + NAD(+) => 2-methyl-3-oxobutanoyl-CoA + NADH + H(+) [RHEA:13281]
  testosterone + NAD(+) => androst-4-ene-3,17-dione + NADH + H(+) [RHEA:14929]
  17beta-hydroxy-5alpha-androstan-3-one + NADH + H(+) => 5alpha-androstane-3alpha,17beta-diol + NAD(+) [RHEA:42004]
  17beta-estradiol + NAD(+) => estrone + NADH + H(+) [RHEA:24612]
  cholate + NAD(+) => 3alpha,12alpha-dihydroxy-7-oxo-5beta-cholanate + NADH + H(+) [RHEA:19409]
  (3S)-3-hydroxybutanoyl-CoA + NAD(+) <=> acetoacetyl-CoA + NADH + H(+) [RHEA:30799]
  (3S)-hydroxyoctanoyl-CoA + NAD(+) <=> 3-oxooctanoyl-CoA + NADH + H(+) [RHEA:31195]
  (3S)-hydroxyhexadecanoyl-CoA + NAD(+) <=> 3-oxohexadecanoyl-CoA + NADH + H(+) [RHEA:31159]
  17beta-hydroxy-5alpha-androstan-3-one + NAD(+) => 5alpha-androstan-3,17-dione + NADH + H(+) [RHEA:41992]
  5alpha-pregnan-20beta-ol-3-one + NAD(+) => 5alpha-pregnane-3,20-dione + NADH + H(+) [RHEA:42008]
  3alpha-hydroxy-5alpha-pregnan-20-one + NAD(+) => 5alpha-pregnane-3,20-dione + NADH + H(+) [RHEA:41980]
  cortisone + NAD(+) => 17alpha-hydroxypregn-4-en-3,11,20-trione-21-al + NADH + H(+) [RHEA:42016]
  11-dehydrocorticosterone + NAD(+) => pregn-4-ene-3,11,20,21-tetraone + NADH + H(+) [RHEA:42020]
  cortisol + NAD(+) => 11beta,17alpha-dihydroxypregn-4-ene-3,20,21-trione + NADH + H(+) [RHEA:42012]
  chenodeoxycholate + NAD(+) => 7-oxolithocholate + NADH + H(+) [RHEA:42036]
  ursodeoxycholate + NAD(+) => 7-oxolithocholate + NADH + H(+) [RHEA:42028]
  3beta,7beta-dihydroxy-5beta-cholan-24-oate + NAD(+) => 3beta-hydroxy-7-oxo-5beta-cholan-24-oate + NADH + H(+) [RHEA:42024]
  Location: Mitochondrion. Mitochondrion matrix, mitochondrion nucleoid
  Evidence for the pathway: by similarity
